A KEGG ortholog group

[Functional classification]
  KEGG Orthology (KO) > Brite Hierarchies > Protein families: genetic information processing > Ribosome biogenesis
  Enzymes > 5. Isomerases > 5.4  Intramolecular transferases > 5.4.99  Transferring other groups > 5.4.99.23  this ortholog
  Ribosome biogenesis > Prokaryotic type > rRNA modification factors > 23S rRNA modification factors

Name of this ortholog: 23S rRNA pseudouridine1911/1915/1917 synthase
KEGG ortholog K06180
Symbol: rluD
EC: 5.4.99.23

[Genes in model organisms]
  Arabidopsis thaliana (thale cress): AT1G76050
  Escherichia coli K-12 MG1655: rluD
  Bacillus subtilis subsp. subtilis 168: yhcT, yjbO, rluD
  Oryza sativa japonica (Japanese rice): OsJ_22675
  Mycobacterium tuberculosis H37Rv: Rv1540
  Pseudomonas aeruginosa PAO1: rluD
  Synechocystis sp. PCC 6803: slr1592, slr1629

[Cross-references]
  COG: COG0564
  GO: 0009982

[References]
  Wrzesinski J et al. Isolation and properties of Escherichia coli 23S-RNA pseudouridine 1911, 1915, 1917 synthase (RluD). IUBMB Life 50:33-7 (2000) PMID:11087118
